increased adipogenesis
Key event 1449, AOP-Wiki

Level of organisation: Tissue
Upstream events: Activation of specific nuclear receptors, PPAR-gamma activation; activation of CCAAT/enhancer-binding protein alpha
Downstream events: obesity

Part of:
- Epigenetic modification of PPARG leading to adipogenesis (AOP 72, as key event)